3,7-Dioxo-sandaracopimaradien (cpd28869) in ModelSEED biochemistry

formula C20H28O2, charge 0, mass 300.44

Synonyms: 3,7-Dioxo-sandaracopimaradiene; oryzalexin C

Formed in:
- 3-Hydroxy-7-oxy-sandaracopimaradien <=> 2 H+ + 3,7-Dioxo-sandaracopimaradien (rxn28861)
- 3-Hydroxy-7-oxo-sandaracopimaradien <=> 2 H+ + 3,7-Dioxo-sandaracopimaradien (rxn28862)